Ligand: opakalim
Type: synthetic organic

Targets:
Kv7.2 [KCNQ2] (activator, activation; human)
Kv7.3 [KCNQ3] (activator, activation; human)